MiR-193a-3p-regulated ING5 gene activates the DNA damage response pathway and inhibits multi-chemoresistance in bladder cancer
The miR-193a-3p-regulated ING5 gene activates the DNA damage response pathway and inhibits multi-chemoresistance in bladder cancer. Yang Li, et al. Oncotarget. 2015 Apr 30;6(12):10195-10206. PMC4496349, Figure 6

A, SRSF2, HIC2, PLAU (previous work) and ING5 (present work) are under the negative regulation of the DNA methylation-regulated miR-193a-3p. Their downregulation is correlated with chemoresistance to four of the indicated chemotherapeutics. B, miR-193a-3p's effect on the signaling pathways via its repression of SRSF2, HIC2 and PLAU (previous work) and ING5 (this work). C, Figure legend.

Candidate Homo sapiens genes, from OCR of the figure and alias matching: SRSF2, HIC2, PLAU, ING5, NRF1, NFKB1, RBPJ, TP53, MYC, MAX
